Candidate Homo sapiens genes, from OCR of the figure and alias matching: TNFRSF11B, TNFSF11, TNFRSF11A

Caption: The receptor activator of nuclear factor-kB ligand (RANKL)/receptor activator of nuclear factor-kB (RANK)/osteoprotegerin (OPG) signaling pathway. Denosumab is a fully human monoclonal antibody to RANKL that prevents the binding of RANKL to RANK and thereby inhibits bone resorption in a manner similar to native OPG. Adapted from [] with permission from Elsevier and [] with permission from Future Medicine Ltd.
Paper: Denosumab in Postmenopausal Osteoporosis: What the Clinician Needs to Know. E. Michael Lewiecki. Ther Adv Musculoskelet Dis. 2009 Feb;1(1):13-26. PMC3382669, F1
Pathway figure: The receptor activator of nuclear factor-kB ligand (RANKL)/receptor activator of nuclear factor-kB (RANK)/osteoprotegerin (OPG) signaling pathway
